Pathway: 4-hydroxyphenylacetate degradation
Organism: Thermus thermophilus (strain ATCC 27634 / DSM 579 / HB8)

Class: Aromatic compound metabolism

Sub-pathway: pyruvate and succinate semialdehyde from 4-hydroxyphenylacetate
Step 1 of 7: 4-hydroxyphenylacetate 3-monooxygenase oxygenase component, gene TTHA0960, UniProt Q5SJP8, EC 1.14.14.9
  4-hydroxyphenylacetate + FADH2 + O2 = 3,4-dihydroxyphenylacetate + FAD + H2O + H(+) [RHEA:30595] PMID:17804419
Step 1 of 7: 4-hydroxyphenylacetate 3-monooxygenase, reductase component, gene TTHA0961, UniProt Q5SJP7, EC 1.5.1.36
  a reduced flavin + NAD(+) = an oxidized flavin + NADH + 2 H(+) [RHEA:31303] PMID:17729270
  Evidence for the pathway: curator inference (PMID:17729270)
